Curated chemical-gene interactions, Comparative Toxicogenomics Database
Organism: Rattus norvegicus

The compound results in increased phosphorylation of protein:
- Eif2a (PMID 20071420)
- Eif2s1 (PMID 24932542)

The compound results in decreased expression of protein:
- Ddit3 (PMID 24932542)

The compound results in increased expression of protein:
- Hspa5 (PMID 24932542)

The compound results in increased expression of mRNA:
- Vegfa (PMID 28844859)

Interactions in context:
- the compound inhibits the reaction [AGT protein promotes the reaction [SREBF1 protein binds to TGFB1 promoter]] (PMID 25398788)
- the compound inhibits the reaction [AGT protein results in increased cleavage of SREBF1 protein] (PMID 25398788)
- the compound inhibits the reaction [AGT protein results in increased expression of FN1 protein] (PMID 25398788)
- the compound inhibits the reaction [AGT protein results in increased expression of SREBF1 mRNA] (PMID 25398788)
- the compound inhibits the reaction [AGT protein results in increased expression of TGFB1 mRNA] (PMID 25398788)
- the compound inhibits the reaction [AGT protein results in increased phosphorylation of AKT1 protein] (PMID 25398788)
- the compound inhibits the reaction [AGT protein results in increased secretion of TGFB1 protein] (PMID 25398788)
- the compound inhibits the reaction [Acrylamide results in increased expression of ATF4 protein] (PMID 38604440)
- the compound promotes the reaction [Thapsigargin results in increased expression of ATF4 protein] (PMID 28844859)
- the compound promotes the reaction [Tunicamycin results in increased expression of ATF4 protein] (PMID 28844859)
- the compound inhibits the reaction [Acrylamide results in increased expression of BAX protein] (PMID 38604440)
- the compound inhibits the reaction [cadmium acetate results in increased expression of BAX protein] (PMID 30605698)
- the compound inhibits the reaction [cadmium acetate results in decreased expression of BCL2 protein] (PMID 30605698)
- the compound inhibits the reaction [arsenite results in increased activity of CASP12 protein] (PMID 18226606)
- the compound inhibits the reaction [Rotenone results in increased cleavage of CASP12 protein] (PMID 26446018)
- the compound inhibits the reaction [Rotenone results in increased expression of CASP3 mRNA] (PMID 26446018)
- the compound inhibits the reaction [Tetrachlorodibenzodioxin results in increased cleavage of CASP3 protein] (PMID 24932542)
- the compound inhibits the reaction [Etoposide results in increased expression of CDKN1A mRNA] (PMID 23690541)
- the compound inhibits the reaction [Etoposide results in increased expression of CDKN2A mRNA] (PMID 23690541)
- the compound inhibits the reaction [Acrylamide results in increased expression of DDIT3 protein] (PMID 38604440)
- the compound inhibits the reaction [cadmium acetate results in increased expression of DDIT3 protein] (PMID 30605698)
- the compound inhibits the reaction [Rotenone results in increased expression of DDIT3 protein] (PMID 26446018)
- the compound inhibits the reaction [Tetrachlorodibenzodioxin results in increased expression of DDIT3 protein] (PMID 24932542)
- the compound promotes the reaction [Thapsigargin results in increased expression of DDIT3 protein] (PMID 28844859)
- the compound promotes the reaction [Tunicamycin results in increased expression of DDIT3 protein] (PMID 28844859)
- the compound inhibits the reaction [cadmium acetate results in increased expression of EIF2S1 protein modified form] (PMID 30605698)
- the compound inhibits the reaction [Rotenone results in decreased phosphorylation of EIF2S1 protein] (PMID 26446018)
- the compound inhibits the reaction [Thapsigargin results in increased expression of EIF2S1 mRNA] (PMID 28844859)
- the compound inhibits the reaction [Tunicamycin results in increased expression of EIF2S1 mRNA] (PMID 28844859)
- the compound promotes the reaction [Tetrachlorodibenzodioxin results in increased phosphorylation of EIF2S1 protein] (PMID 24932542)
- [the compound results in increased expression of EIF2S1 protein modified form] which results in increased phosphorylation of MAPK1 protein (PMID 21147958)
- [the compound results in increased expression of EIF2S1 protein modified form] which results in increased phosphorylation of MAPK3 protein (PMID 21147958)
- [the compound results in increased expression of EIF2S1 protein modified form] which results in increased phosphorylation of MAPK8 protein (PMID 21147958)
- [the compound results in increased expression of EIF2S1 protein modified form] which results in increased phosphorylation of MAPK9 protein (PMID 21147958)
- the compound inhibits the reaction [Rotenone results in decreased activity of GSR protein] (PMID 26446018)
- the compound inhibits the reaction [Thapsigargin results in decreased expression of HGF mRNA] (PMID 28844859)
- the compound inhibits the reaction [Thapsigargin results in decreased expression of HGF protein] (PMID 28844859)
- the compound inhibits the reaction [Tunicamycin results in decreased expression of HGF mRNA] (PMID 28844859)
- the compound inhibits the reaction [Tunicamycin results in decreased expression of HGF protein] (PMID 28844859)
- the compound inhibits the reaction [Rotenone results in increased expression of HSPA5 protein] (PMID 26446018)
- the compound inhibits the reaction [Tunicamycin results in increased expression of HSPA5 mRNA] (PMID 28844859)
- the compound promotes the reaction [Tetrachlorodibenzodioxin results in increased expression of HSPA5 protein] (PMID 24932542)
- the compound inhibits the reaction [Rotenone results in decreased expression of TH protein] (PMID 26446018)
- the compound promotes the reaction [Thapsigargin results in increased expression of VEGFA mRNA] (PMID 28844859)

Effects on cell and tissue processes:
- the compound inhibits the reaction [cadmium acetate results in increased apoptotic nuclear changes], in Cerebral Cortex, Neurons, Cells, Cultured (PMID 30605698)
- the compound inhibits the reaction [Tetrachlorodibenzodioxin results in increased apoptotic process], in PC12 Cells (PMID 24932542)
- the compound inhibits the reaction [IL1B protein results in increased cell death], in Chondrocytes, Cells, Cultured (PMID 30237062)
- the compound inhibits the reaction [IL1B protein results in decreased cell growth], in Chondrocytes, Cells, Cultured (PMID 30237062)
- the compound inhibits the reaction [Tetrachlorodibenzodioxin results in decreased cell population proliferation], in PC12 Cells (PMID 24932542)
- the compound inhibits the reaction [Rotenone results in decreased glutathione biosynthetic process], in Brain, Corpus Striatum (PMID 26446018)
- the compound inhibits the reaction [Rotenone results in decreased glutathione biosynthetic process], in Brain, Mesencephalon (PMID 26446018)
- the compound inhibits the reaction [Rotenone results in decreased glutathione peroxidase activity], in Brain, Corpus Striatum (PMID 26446018)
- the compound inhibits the reaction [Rotenone results in decreased glutathione peroxidase activity], in Brain, Mesencephalon (PMID 26446018)
- the compound inhibits the reaction [Rotenone affects nucleus organization], in Brain, Corpus Striatum, Neurons (PMID 26446018)
- the compound inhibits the reaction [Rotenone affects nucleus organization], in Brain, Substantia Nigra, Neurons (PMID 26446018)
- the compound inhibits the reaction [cadmium acetate results in increased positive regulation of endoplasmic reticulum stress-induced eIF2 alpha dephosphorylation], in Cerebral Cortex, Neurons, Cells, Cultured (PMID 30605698)
- the compound inhibits the reaction [cadmium acetate results in increased positive regulation of endoplasmic reticulum stress-induced intrinsic apoptotic signaling pathway], in Cerebral Cortex, Neurons, Cells, Cultured (PMID 30605698)
- the compound inhibits the reaction [cadmium acetate results in increased positive regulation of neuron apoptotic process], in Cerebral Cortex, Neurons, Cells, Cultured (PMID 30605698)
- the compound inhibits the reaction [cadmium acetate results in increased positive regulation of response to endoplasmic reticulum stress], in Cerebral Cortex, Neurons, Cells, Cultured (PMID 30605698)
- the compound inhibits the reaction [Rotenone results in increased reactive oxygen species biosynthetic process], in Brain, Corpus Striatum (PMID 26446018)
- the compound inhibits the reaction [Rotenone results in increased reactive oxygen species biosynthetic process], in Brain, Mesencephalon (PMID 26446018)

Compound: salubrinal (MeSH C496827)
